EC 1.1.1.73: octanol dehydrogenase (BRENDA)
Synonyms: (R)-2-octanol dehydrogenase, 1-octanol dehydrogenase, ODH
BRENDA pathways: ethanol fermentation; propanol degradation
KEGG pathways: Biosynthesis of secondary metabolites; Butanoate metabolism; Fatty acid degradation; Glycolysis / Gluconeogenesis; Microbial metabolism in diverse environments; Propanoate metabolism; Pyruvate metabolism
MetaCyc pathways: (S)-propane-1,2-diol degradation; acetaldehyde biosynthesis I; acetylene degradation (anaerobic); butanol and isobutanol biosynthesis (engineered); ethanol degradation I; ethanol degradation II; ethanolamine utilization; heterolactic fermentation; mixed acid fermentation; propane degradation I; propane degradation II; pyruvate fermentation to butanol I; pyruvate fermentation to butanol II (engineered); pyruvate fermentation to ethanol I; pyruvate fermentation to ethanol II; pyruvate fermentation to ethanol III; pyruvate fermentation to hexanol (engineered); salicin biosynthesis; salicortin biosynthesis; superpathway of fermentation (Chlamydomonas reinhardtii); toluene degradation to benzoate

Joslyn, D.J.; Boucias, D.G. Isozyme differentiation among three pathotypes of the entomogenous fungus Nomuraea rileyi (1981), Can. J. Microbiol., 27, 364-366.
Organisms: Metarhizium rileyi

Dickinson, W.J. Tissue specificity of enzyme expression regulated by diffusible factors: evidence in Drosophila hybrids (1980), Science, 207, 995-997.
Organisms: Drosophila formella, Drosophila grimshawi, Drosophila orthofascia
Source tissue: fat body [Drosophila grimshawi, Drosophila orthofascia, Drosophila formella]; malpighian tubule [Drosophila orthofascia]

Coyne, J.A.; Felton, A.A. Genic heterogeneity at two alcohol dehydrogenase loci in Drosophila Pseudoobscura and Drosophila Persimilis (1977), Genetics, 87, 285-304.
Organisms: Drosophila persimilis, Drosophila pseudoobscura
Molecular weight: 101500 Da (gel electrophoresis) [Drosophila pseudoobscura, Drosophila persimilis]

Sene, F.M.; Carson, H.L. Genetic variation in Hawaiian Drosophila. IV. Allozymic similarity between D. silvestris and D. heteroneura from the island of Hawaii (1977), Genetics, 86, 187-198.
Organisms: Drosophila silvestris, Drosophila heteroneura
Source tissue: abdomen [Drosophila silvestris, Drosophila heteroneura]
Organism: Drosophila heteroneura []; Drosophila silvestris []

Sieber, F.; Fox, D.J.; Ursprung, H. Properties of octanol dehydrogenase from Drosophila (1972), FEBS Lett., 26, 274-276.
Organisms: Drosophila sp. (in: flies)
Natural substrates and products: 1-octanol + NAD+ -> n-octanal + NADH
Substrates and products: benzylalcohol + NAD+ -> benzaldehyde + NADH; ethanol + NAD+ -> ethanal + NADH; farnesol + NAD+ -> 3,7,11-trimethyl-2,6,10-dodecatrien-1-al + NADH; n-butanol + NAD+ -> n-butanal + NADH; n-heptanol + NAD+ -> n-heptanal + NADH; n-hexanol + NAD+ -> n-hexanal + NADH; n-pentanol + NAD+ -> n-pentanal + NADH; n-propanol + NAD+ -> n-propanal + NADH
Specific activity: 0.57 µmol/min/mg
Source tissue: whole body
Molecular weight: 109000 Da (gel filtration)
pH optimum: 10.2
Purification: partially

Roche, B.; Azoulay, E. Regulation of the alcohol dehydrogenases Saccharomyces cerevisiae (1969), Eur. J. Biochem., 8, 426-434.
Organisms: Saccharomyces cerevisiae
Natural substrates and products: 1-octanol + NAD+ -> n-octanal + NADH
Substrates and products: 1-octanol + NAD+ <=> n-octanal + NADH
Cofactors: NAD+ (not NADP+); NADH
Inhibitors (-): 1,10-phenanthroline; HgCl2; iodoacetate; not inhibitory: KCN, NaN3
KM: 0.2 mM for NAD+; 0.4 mM for 1-Octanol
pH optimum: 8.3
Thermal stability: 40 °C (15 min, 60% loss of activity); 60 °C (15 min, 80% loss of activity)
Stability: complete inactivation after 24 h storage at 0°C

Yamamoto, H.; Kudoh, M. Novel chiral tool, (R)-2-octanol dehydrogenase, from Pichia finlandica: Purification, gene cloning, and application for optically active alpha-haloalcohols (2013), Appl. Microbiol. Biotechnol., 97, 8087-8096.
Organisms: Ogataea wickerhamii
Protein: odh (A0JC04)
Substrates and products: (1R)-1-phenylethan-1-ol + NAD+ -> phenylacetaldehyde + NADH + H+ (255% activity compared to (R)-octan-2-ol); (1S)-1-phenylethan-1-ol + NAD+ -> phenylacetaldehyde + NADH + H+ (1.8% activity compared to (R)-octan-2-ol); (2R)-butan-2-ol + NAD+ -> butan-2-one + NADH + H+ (49.3% activity compared to (R)-octan-2-ol); (2R)-hexan-2-ol + NAD+ -> hexan-2-one + NADH + H+ (54.1% activity compared to (R)-octan-2-ol); (2S)-butan-2-ol + NAD+ -> butan-2-one + NADH + H+ (7.3% activity compared to (R)-octan-2-ol); (R)-octan-2-ol + NAD+ -> octan-2-one + NADH + H+ (100% activity); (RS)-octan-2-ol + NAD+ -> octan-2-one + NADH + H+ (77.8% activity compared to (R)-octan-2-ol); (S)-octan-2-ol + NAD+ -> octan-2-one + NADH + H+ (4.7% activity compared to (R)-octan-2-ol); 1-phenoxypropan-2-ol + NAD+ -> 1-phenoxypropan-2-one + NADH + H+ + (15.5% activity compared to (R)-octan-2-ol); 1-phenoxypropan-2-one + NADH + H+ -> 1-phenoxypropan-2-ol + NAD+ (54.2% activity compared to ethyl 4-chloroacetoacetate); 1-phenylethan-1-one + NADH + H+ -> 1-phenylethan-1-ol + NAD+ (45.3% activity compared to ethyl 4-chloroacetoacetate); 2-bromo-1-cyclopropylethan-1-one + NADH + H+ -> 2-bromo-1-cyclopropylethan-1-ol + NAD+ (54.3% activity compared to ethyl 4-chloroacetoacetate); 2-chloro-1-(3-chlorophenyl)ethan-1-one + NADH + H+ -> 2-chloro-1-(3-chlorophenyl)ethan-1-ol + NAD+ (64.7% activity compared to ethyl 4-chloroacetoacetate); 2-chloro-1-(4-fluorophenyl)ethan-1-one + NADH + H+ -> 2-chloro-1-(4-fluorophenyl)ethan-1-ol + NAD+ (89.2% activity compared to ethyl 4-chloroacetoacetate); 2-chloro-1-(pyridin-3-yl)ethan-1-one + NADH + H+ -> 2-chloro-1-(pyridin-3-yl)ethan-1-ol + NAD+ (9.4% activity compared to ethyl 4-chloroacetoacetate); 2-chloro-1-phenylethan-1-one + NADH + H+ -> 2-chloro-1-phenylethan-1-ol + NAD+ (52.6% activity compared to ethyl 4-chloroacetoacetate); 3-acetyloxolan-2-one + NADH + H+ -> 3-acetyloxolan-2-ol + NAD+ (12.7% activity compared to ethyl 4-chloroacetoacetate); 5-chloropentan-2-one + NADH + H+ -> 5-chloropentan-2-ol + NAD+ (108% activity compared to ethyl 4-chloroacetoacetate); butan-2-one + NADH + H+ -> butan-2-ol + NAD+ (8.0% activity compared to ethyl 4-chloroacetoacetate); ethanol + NAD+ -> acetaldehyde + NADH + H+ (0.7% activity compared to (R)-octan-2-ol); ethyl (3R)-3-hydroxybutanoate + NAD+ -> ethyl 3-oxobutanoate + NADH + H+ (41.1% activity compared to (R)-octan-2-ol); ethyl (3S)-3-hydroxybutanoate + NAD+ -> ethyl 3-oxobutanoate + NADH + H+ (1.0% activity compared to (R)-octan-2-ol); ethyl (3S)-4-chloro-3-hydroxybutanoate + NAD+ -> ethyl 4-chloro-3-oxobutanoate + NADH + H+ (2.2% activity compared to (R)-octan-2-ol); ethyl 2-chloro-3-oxobutanoate + NADH + H+ -> ethyl 2-chloro-3-oxobutanoate + NAD+ (571% activity compared to ethyl 4-chloroacetoacetate); ethyl 3-oxobutanoate + NADH + H+ -> ethyl 3-hydroxybutanoate + NAD+ (105.8% activity compared to ethyl 4-chloroacetoacetate); ethyl 4-chloroacetoacetate + NADH + H+ -> ? (100% activity); octan-1-ol + NAD+ -> octanal + NADH + H+ (1.7% activity compared to (R)-octan-2-ol); octan-2-one + NADH + H+ -> octan-2-ol + NAD+ (31.2% activity compared to ethyl 4-chloroacetoacetate); propan-2-ol + NAD+ -> propan-2-one + NADH + H+ (6.8% activity compared to (R)-octan-2-ol); propan-2-one + NADH + H+ -> propan-2-ol + NAD+ (1.8% activity compared to ethyl 4-chloroacetoacetate)
Cofactors: NAD+
Metals and ions: Ca2+ (174% activity at 1 mM); Cu2+ (100% activity at 1 mM); Mg2+ (162% activity at 1 mM); Mn2+ (185% activity at 1 mM)
Activators (+): dithiothreitol (123% activity at 1 mM); N-ethylmaleimide (147% activity at 1 mM); o-phenanthroline (123% activity at 1 mM); p-chloromercuribenzoate (118% activity at 0.05 mM); phenylmethylsulfonyl fluoride (111% activity at 1 mM); ZnSO4 (152% activity at 1 mM)
Inhibitors (-): EDTA (80.6% residual activity at 1 mM); Fe2+ (93.2% residual activity at 1 mM); Hg+ (61.9% residual activity at 1 mM); not inhibited by Co2+, Zn2+, K+, Ni2+, Ba2+, NH2OH, and quercetin
Specific activity: 0.0224 µmol/min/mg (crude extract, at pH 8.5 and 30°C); 91.1 µmol/min/mg (after 4070fold purification, at pH 8.5 and 30°C)
Subunits: homotrimer (2 * 30000, SDS-PAGE)
Molecular weight: 30000 Da (2 * 30000, SDS-PAGE); 83000 Da (gel filtration)
pH optimum: 6 (reduction reaction); 10.5 (oxidation reaction)
Temperature optimum: 50 °C (oxidation reaction); 50-55 °C (reduction reaction)
Cloning: expressed in Escherichia coli JM109 cells
Purification: ammonium sulfate precipitation, phenyl-Toyopearl column chromatography, HiTrap Blue column chromatography, DEAE-Sepharose column chromatography, and Superdex 200 gel filtration
Names used: (R)-2-octanol dehydrogenase; ODH